Relations of Homo sapiens CYP2C9 in HumanCyc, through Pathway Commons
Pathway Commons derived these pairs by rule from the database's reactions. Any PMIDs belong to those reactions, and may not test the pair.

CYP2C9 catalyses a step that follows the step catalysed by FAAH [PMID 7625847, 8631948, 9122178, 9822713, 9866708, 10729206 and 3 more].